Possible Homo sapiens genes, matched automatically to the figure's text: PSMC3, PSMC5, APC, JAK2, AVP, CAT, RHO, CDC42, LIMK1
Possible Mus musculus genes, matched automatically to the figure's text: Psmc3, Psmc5, Apc, Jak2, Avp, Cat, Myhc, Rho, Cdc42, sho, Msn, Limk1, ac, act

Caption: Coexpression of proteasome 26S subunit, ATPase (PSMC) genes and signal transduction pathways in breast cancer tissues. (A) Venn diagram of PSMC family coexpression networks in METABRIC breast cancer databases. PSMC genes were analyzed using METABRIC databases, and the intersection of coexpressed genes was plotted. (B) To explore potential networks regulated by PSMC family genes, we exported coexpressed genes and further uploaded them to the MetaCore platform for a pathway analysis. (C) The MetaCore pathway analysis of "biological processes" indicated that “Cytoskeleton remodeling_Regulation of actin cytoskeleton organization by the kinase effectors of Rho GTPases"-related pathways were correlated with breast cancer development.
Paper: Prognoses and genomic analyses of proteasome 26S subunit, ATPase (PSMC) family genes in clinical breast cancer. Tzu-Jen Kao, et al. Aging (Albany NY). 2021 Jul 31;13(14):17970-17970. PMC8351721, F7
Pathway figure: Prognoses and genomic analyses of proteasome 26S subunit, ATPase (PSMC) family genes in clinical breast cancer
